ADP-sugar pyrophosphatase (Nudix hydrolase 5, NUDT5, UniProt F1MMR8)

Organism: not recorded
Copies in the complex: 2

Reactions catalysed
Adenosine diphosphate ribose + Water => Adenosine monophosphate + D-Ribose 5-phosphate